# Glycerol-3-phosphate dehydrogenase [NAD+], cytoplasmic (gene GPD1, UniProt Q5EA88, BMDBP00931) (part 24 of 47)

Organism: Bos taurus

## Pathways
De Novo Triacylglycerol Biosynthesis TG(16:1(9Z)/16:1(9Z)/18:3(6Z,9Z,12Z)) (SMP0074227); De Novo Triacylglycerol Biosynthesis TG(16:1(9Z)/16:1(9Z)/18:3(9Z,12Z,15Z)) (SMP0074228); De Novo Triacylglycerol Biosynthesis TG(16:1(9Z)/16:1(9Z)/18:4(6Z,9Z,12Z,15Z)) (SMP0074229); De Novo Triacylglycerol Biosynthesis TG(16:1(9Z)/16:1(9Z)/20:0) (SMP0074230); De Novo Triacylglycerol Biosynthesis TG(16:1(9Z)/16:1(9Z)/20:1(11Z)) (SMP0074231); De Novo Triacylglycerol Biosynthesis TG(16:1(9Z)/16:1(9Z)/20:2(11Z,14Z)) (SMP0074232); De Novo Triacylglycerol Biosynthesis TG(16:1(9Z)/16:1(9Z)/20:3(5Z,8Z,11Z)) (SMP0074233); De Novo Triacylglycerol Biosynthesis TG(16:1(9Z)/16:1(9Z)/20:3(8Z,11Z,14Z)) (SMP0074234); De Novo Triacylglycerol Biosynthesis TG(16:1(9Z)/16:1(9Z)/20:4(5Z,8Z,11Z,14Z)) (SMP0074235); De Novo Triacylglycerol Biosynthesis TG(16:1(9Z)/16:1(9Z)/20:4(8Z,11Z,14Z,17Z)) (SMP0074236); De Novo Triacylglycerol Biosynthesis TG(16:1(9Z)/16:1(9Z)/20:5(5Z,8Z,11Z,14Z,17Z)) (SMP0074237); De Novo Triacylglycerol Biosynthesis TG(16:1(9Z)/16:1(9Z)/22:0) (SMP0074238); De Novo Triacylglycerol Biosynthesis TG(16:1(9Z)/16:1(9Z)/22:1(13Z)) (SMP0074239); De Novo Triacylglycerol Biosynthesis TG(16:1(9Z)/16:1(9Z)/22:2(13Z,16Z)) (SMP0074240); De Novo Triacylglycerol Biosynthesis TG(16:1(9Z)/16:1(9Z)/22:4(7Z,10Z,13Z,16Z)) (SMP0074241); De Novo Triacylglycerol Biosynthesis TG(16:1(9Z)/16:1(9Z)/22:5(4Z,7Z,10Z,13Z,16Z)) (SMP0074242); De Novo Triacylglycerol Biosynthesis TG(16:1(9Z)/16:1(9Z)/22:5(7Z,10Z,13Z,16Z,19Z)) (SMP0074243); De Novo Triacylglycerol Biosynthesis TG(16:1(9Z)/16:1(9Z)/22:6(4Z,7Z,10Z,13Z,16Z,19Z)) (SMP0074244); De Novo Triacylglycerol Biosynthesis TG(16:1(9Z)/16:1(9Z)/24:0) (SMP0074245); De Novo Triacylglycerol Biosynthesis TG(16:1(9Z)/16:1(9Z)/24:1(15Z)) (SMP0074246); De Novo Triacylglycerol Biosynthesis TG(16:1(9Z)/18:0/18:0) (SMP0074247); De Novo Triacylglycerol Biosynthesis TG(16:1(9Z)/18:0/18:1(11Z)) (SMP0074248); De Novo Triacylglycerol Biosynthesis TG(16:1(9Z)/18:0/18:1(9Z)) (SMP0074249); De Novo Triacylglycerol Biosynthesis TG(16:1(9Z)/18:0/18:2(9Z,12Z)) (SMP0074250); De Novo Triacylglycerol Biosynthesis TG(16:1(9Z)/18:0/18:3(6Z,9Z,12Z)) (SMP0074251); De Novo Triacylglycerol Biosynthesis TG(16:1(9Z)/18:0/18:3(9Z,12Z,15Z)) (SMP0074252); De Novo Triacylglycerol Biosynthesis TG(16:1(9Z)/18:0/18:4(6Z,9Z,12Z,15Z)) (SMP0074253); De Novo Triacylglycerol Biosynthesis TG(16:1(9Z)/18:0/20:0) (SMP0074254); De Novo Triacylglycerol Biosynthesis TG(16:1(9Z)/18:0/20:1(11Z)) (SMP0074255); De Novo Triacylglycerol Biosynthesis TG(16:1(9Z)/18:0/20:2(11Z,14Z)) (SMP0074256); De Novo Triacylglycerol Biosynthesis TG(16:1(9Z)/18:0/20:3(5Z,8Z,11Z)) (SMP0074257); De Novo Triacylglycerol Biosynthesis TG(16:1(9Z)/18:0/20:3(8Z,11Z,14Z)) (SMP0074258); De Novo Triacylglycerol Biosynthesis TG(16:1(9Z)/18:0/20:4(5Z,8Z,11Z,14Z)) (SMP0074259); De Novo Triacylglycerol Biosynthesis TG(16:1(9Z)/18:0/20:4(8Z,11Z,14Z,17Z)) (SMP0074260); De Novo Triacylglycerol Biosynthesis TG(16:1(9Z)/18:0/20:5(5Z,8Z,11Z,14Z,17Z)) (SMP0074261); De Novo Triacylglycerol Biosynthesis TG(16:1(9Z)/18:0/22:0) (SMP0074262); De Novo Triacylglycerol Biosynthesis TG(16:1(9Z)/18:0/22:1(13Z)) (SMP0074263); De Novo Triacylglycerol Biosynthesis TG(16:1(9Z)/18:0/22:2(13Z,16Z)) (SMP0074264); De Novo Triacylglycerol Biosynthesis TG(16:1(9Z)/18:0/22:4(7Z,10Z,13Z,16Z)) (SMP0074265); De Novo Triacylglycerol Biosynthesis TG(16:1(9Z)/18:0/22:5(4Z,7Z,10Z,13Z,16Z)) (SMP0074266); De Novo Triacylglycerol Biosynthesis TG(16:1(9Z)/18:0/22:5(7Z,10Z,13Z,16Z,19Z)) (SMP0074267); De Novo Triacylglycerol Biosynthesis TG(16:1(9Z)/18:0/22:6(4Z,7Z,10Z,13Z,16Z,19Z)) (SMP0074268); De Novo Triacylglycerol Biosynthesis TG(16:1(9Z)/18:0/24:0) (SMP0074269); De Novo Triacylglycerol Biosynthesis TG(16:1(9Z)/18:0/24:1(15Z)) (SMP0074270); De Novo Triacylglycerol Biosynthesis TG(16:1(9Z)/18:1(11Z)/18:1(11Z)) (SMP0074271); De Novo Triacylglycerol Biosynthesis TG(16:1(9Z)/18:1(11Z)/18:1(9Z)) (SMP0074272); De Novo Triacylglycerol Biosynthesis TG(16:1(9Z)/18:1(11Z)/18:2(9Z,12Z)) (SMP0074273); De Novo Triacylglycerol Biosynthesis TG(16:1(9Z)/18:1(11Z)/18:3(6Z,9Z,12Z)) (SMP0074274); De Novo Triacylglycerol Biosynthesis TG(16:1(9Z)/18:1(11Z)/18:3(9Z,12Z,15Z)) (SMP0074275); De Novo Triacylglycerol Biosynthesis TG(16:1(9Z)/18:1(11Z)/18:4(6Z,9Z,12Z,15Z)) (SMP0074276); De Novo Triacylglycerol Biosynthesis TG(16:1(9Z)/18:1(11Z)/20:0) (SMP0074277); De Novo Triacylglycerol Biosynthesis TG(16:1(9Z)/18:1(11Z)/20:1(11Z)) (SMP0074278); De Novo Triacylglycerol Biosynthesis TG(16:1(9Z)/18:1(11Z)/20:2(11Z,14Z)) (SMP0074279); De Novo Triacylglycerol Biosynthesis TG(16:1(9Z)/18:1(11Z)/20:3(5Z,8Z,11Z)) (SMP0074280); De Novo Triacylglycerol Biosynthesis TG(16:1(9Z)/18:1(11Z)/20:3(8Z,11Z,14Z)) (SMP0074281); De Novo Triacylglycerol Biosynthesis TG(16:1(9Z)/18:1(11Z)/20:4(5Z,8Z,11Z,14Z)) (SMP0074282); De Novo Triacylglycerol Biosynthesis TG(16:1(9Z)/18:1(11Z)/20:4(8Z,11Z,14Z,17Z)) (SMP0074283); De Novo Triacylglycerol Biosynthesis TG(16:1(9Z)/18:1(11Z)/20:5(5Z,8Z,11Z,14Z,17Z)) (SMP0074284); De Novo Triacylglycerol Biosynthesis TG(16:1(9Z)/18:1(11Z)/22:0) (SMP0074285); De Novo Triacylglycerol Biosynthesis TG(16:1(9Z)/18:1(11Z)/22:1(13Z)) (SMP0074286); De Novo Triacylglycerol Biosynthesis TG(16:1(9Z)/18:1(11Z)/22:2(13Z,16Z)) (SMP0074287); De Novo Triacylglycerol Biosynthesis TG(16:1(9Z)/18:1(11Z)/22:4(7Z,10Z,13Z,16Z)) (SMP0074288); De Novo Triacylglycerol Biosynthesis TG(16:1(9Z)/18:1(11Z)/22:5(4Z,7Z,10Z,13Z,16Z)) (SMP0074289); De Novo Triacylglycerol Biosynthesis TG(16:1(9Z)/18:1(11Z)/22:5(7Z,10Z,13Z,16Z,19Z)) (SMP0074290); De Novo Triacylglycerol Biosynthesis TG(16:1(9Z)/18:1(11Z)/22:6(4Z,7Z,10Z,13Z,16Z,19Z)) (SMP0074291); De Novo Triacylglycerol Biosynthesis TG(16:1(9Z)/18:1(11Z)/24:0) (SMP0074292); De Novo Triacylglycerol Biosynthesis TG(16:1(9Z)/18:1(11Z)/24:1(15Z)) (SMP0074293); De Novo Triacylglycerol Biosynthesis TG(16:1(9Z)/18:1(9Z)/18:1(9Z)) (SMP0074294); De Novo Triacylglycerol Biosynthesis TG(16:1(9Z)/18:1(9Z)/18:2(9Z,12Z)) (SMP0074295); De Novo Triacylglycerol Biosynthesis TG(16:1(9Z)/18:1(9Z)/18:3(6Z,9Z,12Z)) (SMP0074296); De Novo Triacylglycerol Biosynthesis TG(16:1(9Z)/18:1(9Z)/18:3(9Z,12Z,15Z)) (SMP0074297); De Novo Triacylglycerol Biosynthesis TG(16:1(9Z)/18:1(9Z)/18:4(6Z,9Z,12Z,15Z)) (SMP0074298); De Novo Triacylglycerol Biosynthesis TG(16:1(9Z)/18:1(9Z)/20:0) (SMP0074299); De Novo Triacylglycerol Biosynthesis TG(16:1(9Z)/18:1(9Z)/20:1(11Z)) (SMP0074300); De Novo Triacylglycerol Biosynthesis TG(16:1(9Z)/18:1(9Z)/20:2(11Z,14Z)) (SMP0074301); De Novo Triacylglycerol Biosynthesis TG(16:1(9Z)/18:1(9Z)/20:3(5Z,8Z,11Z)) (SMP0074302); De Novo Triacylglycerol Biosynthesis TG(16:1(9Z)/18:1(9Z)/20:3(8Z,11Z,14Z)) (SMP0074303); De Novo Triacylglycerol Biosynthesis TG(16:1(9Z)/18:1(9Z)/20:4(5Z,8Z,11Z,14Z)) (SMP0074304); De Novo Triacylglycerol Biosynthesis TG(16:1(9Z)/18:1(9Z)/20:4(8Z,11Z,14Z,17Z)) (SMP0074305); De Novo Triacylglycerol Biosynthesis TG(16:1(9Z)/18:1(9Z)/20:5(5Z,8Z,11Z,14Z,17Z)) (SMP0074306); De Novo Triacylglycerol Biosynthesis TG(16:1(9Z)/18:1(9Z)/22:0) (SMP0074307); De Novo Triacylglycerol Biosynthesis TG(16:1(9Z)/18:1(9Z)/22:1(13Z)) (SMP0074308); De Novo Triacylglycerol Biosynthesis TG(16:1(9Z)/18:1(9Z)/22:2(13Z,16Z)) (SMP0074309); De Novo Triacylglycerol Biosynthesis TG(16:1(9Z)/18:1(9Z)/22:4(7Z,10Z,13Z,16Z)) (SMP0074310); De Novo Triacylglycerol Biosynthesis TG(16:1(9Z)/18:1(9Z)/22:5(4Z,7Z,10Z,13Z,16Z)) (SMP0074311); De Novo Triacylglycerol Biosynthesis TG(16:1(9Z)/18:1(9Z)/22:5(7Z,10Z,13Z,16Z,19Z)) (SMP0074312); De Novo Triacylglycerol Biosynthesis TG(16:1(9Z)/18:1(9Z)/22:6(4Z,7Z,10Z,13Z,16Z,19Z)) (SMP0074313); De Novo Triacylglycerol Biosynthesis TG(16:1(9Z)/18:1(9Z)/24:0) (SMP0074314); De Novo Triacylglycerol Biosynthesis TG(16:1(9Z)/18:1(9Z)/24:1(15Z)) (SMP0074315); De Novo Triacylglycerol Biosynthesis TG(16:1(9Z)/18:2(9Z,12Z)/18:2(9Z,12Z)) (SMP0074316); De Novo Triacylglycerol Biosynthesis TG(16:1(9Z)/18:2(9Z,12Z)/18:3(6Z,9Z,12Z)) (SMP0074317); De Novo Triacylglycerol Biosynthesis TG(16:1(9Z)/18:2(9Z,12Z)/18:3(9Z,12Z,15Z)) (SMP0074318); De Novo Triacylglycerol Biosynthesis TG(16:1(9Z)/18:2(9Z,12Z)/18:4(6Z,9Z,12Z,15Z)) (SMP0074319); De Novo Triacylglycerol Biosynthesis TG(16:1(9Z)/18:2(9Z,12Z)/20:0) (SMP0074320); De Novo Triacylglycerol Biosynthesis TG(16:1(9Z)/18:2(9Z,12Z)/20:1(11Z)) (SMP0074321); De Novo Triacylglycerol Biosynthesis TG(16:1(9Z)/18:2(9Z,12Z)/20:2(11Z,14Z)) (SMP0074322); De Novo Triacylglycerol Biosynthesis TG(16:1(9Z)/18:2(9Z,12Z)/20:3(5Z,8Z,11Z)) (SMP0074323); De Novo Triacylglycerol Biosynthesis TG(16:1(9Z)/18:2(9Z,12Z)/20:3(8Z,11Z,14Z)) (SMP0074324); De Novo Triacylglycerol Biosynthesis TG(16:1(9Z)/18:2(9Z,12Z)/20:4(5Z,8Z,11Z,14Z)) (SMP0074325); De Novo Triacylglycerol Biosynthesis TG(16:1(9Z)/18:2(9Z,12Z)/20:4(8Z,11Z,14Z,17Z)) (SMP0074326); De Novo Triacylglycerol Biosynthesis TG(16:1(9Z)/18:2(9Z,12Z)/20:5(5Z,8Z,11Z,14Z,17Z)) (SMP0074327); De Novo Triacylglycerol Biosynthesis TG(16:1(9Z)/18:2(9Z,12Z)/22:0) (SMP0074328); De Novo Triacylglycerol Biosynthesis TG(16:1(9Z)/18:2(9Z,12Z)/22:1(13Z)) (SMP0074329); De Novo Triacylglycerol Biosynthesis TG(16:1(9Z)/18:2(9Z,12Z)/22:2(13Z,16Z)) (SMP0074330); De Novo Triacylglycerol Biosynthesis TG(16:1(9Z)/18:2(9Z,12Z)/22:4(7Z,10Z,13Z,16Z)) (SMP0074331); De Novo Triacylglycerol Biosynthesis TG(16:1(9Z)/18:2(9Z,12Z)/22:5(4Z,7Z,10Z,13Z,16Z)) (SMP0074332); De Novo Triacylglycerol Biosynthesis TG(16:1(9Z)/18:2(9Z,12Z)/22:5(7Z,10Z,13Z,16Z,19Z)) (SMP0074333); De Novo Triacylglycerol Biosynthesis TG(16:1(9Z)/18:2(9Z,12Z)/22:6(4Z,7Z,10Z,13Z,16Z,19Z)) (SMP0074334); De Novo Triacylglycerol Biosynthesis TG(16:1(9Z)/18:2(9Z,12Z)/24:0) (SMP0074335); De Novo Triacylglycerol Biosynthesis TG(16:1(9Z)/18:2(9Z,12Z)/24:1(15Z)) (SMP0074336); De Novo Triacylglycerol Biosynthesis TG(16:1(9Z)/18:3(6Z,9Z,12Z)/18:3(6Z,9Z,12Z)) (SMP0074337); De Novo Triacylglycerol Biosynthesis TG(16:1(9Z)/18:3(6Z,9Z,12Z)/18:3(9Z,12Z,15Z)) (SMP0074338); De Novo Triacylglycerol Biosynthesis TG(16:1(9Z)/18:3(6Z,9Z,12Z)/18:4(6Z,9Z,12Z,15Z)) (SMP0074339); De Novo Triacylglycerol Biosynthesis TG(16:1(9Z)/18:3(6Z,9Z,12Z)/20:0) (SMP0074340); De Novo Triacylglycerol Biosynthesis TG(16:1(9Z)/18:3(6Z,9Z,12Z)/20:1(11Z)) (SMP0074341); De Novo Triacylglycerol Biosynthesis TG(16:1(9Z)/18:3(6Z,9Z,12Z)/20:2(11Z,14Z)) (SMP0074342); De Novo Triacylglycerol Biosynthesis TG(16:1(9Z)/18:3(6Z,9Z,12Z)/20:3(5Z,8Z,11Z)) (SMP0074343); De Novo Triacylglycerol Biosynthesis TG(16:1(9Z)/18:3(6Z,9Z,12Z)/20:3(8Z,11Z,14Z)) (SMP0074344); De Novo Triacylglycerol Biosynthesis TG(16:1(9Z)/18:3(6Z,9Z,12Z)/20:4(5Z,8Z,11Z,14Z)) (SMP0074345); De Novo Triacylglycerol Biosynthesis TG(16:1(9Z)/18:3(6Z,9Z,12Z)/20:4(8Z,11Z,14Z,17Z)) (SMP0074346); De Novo Triacylglycerol Biosynthesis TG(16:1(9Z)/18:3(6Z,9Z,12Z)/20:5(5Z,8Z,11Z,14Z,17Z)) (SMP0074347); De Novo Triacylglycerol Biosynthesis TG(16:1(9Z)/18:3(6Z,9Z,12Z)/22:0) (SMP0074348); De Novo Triacylglycerol Biosynthesis TG(16:1(9Z)/18:3(6Z,9Z,12Z)/22:1(13Z)) (SMP0074349); De Novo Triacylglycerol Biosynthesis TG(16:1(9Z)/18:3(6Z,9Z,12Z)/22:2(13Z,16Z)) (SMP0074350); De Novo Triacylglycerol Biosynthesis TG(16:1(9Z)/18:3(6Z,9Z,12Z)/22:4(7Z,10Z,13Z,16Z)) (SMP0074351); De Novo Triacylglycerol Biosynthesis TG(16:1(9Z)/18:3(6Z,9Z,12Z)/22:5(4Z,7Z,10Z,13Z,16Z)) (SMP0074352); De Novo Triacylglycerol Biosynthesis TG(16:1(9Z)/18:3(6Z,9Z,12Z)/22:5(7Z,10Z,13Z,16Z,19Z)) (SMP0074353); De Novo Triacylglycerol Biosynthesis TG(16:1(9Z)/18:3(6Z,9Z,12Z)/22:6(4Z,7Z,10Z,13Z,16Z,19Z)) (SMP0074354); De Novo Triacylglycerol Biosynthesis TG(16:1(9Z)/18:3(6Z,9Z,12Z)/24:0) (SMP0074355); De Novo Triacylglycerol Biosynthesis TG(16:1(9Z)/18:3(6Z,9Z,12Z)/24:1(15Z)) (SMP0074356); De Novo Triacylglycerol Biosynthesis TG(16:1(9Z)/18:3(9Z,12Z,15Z)/18:3(9Z,12Z,15Z)) (SMP0074357); De Novo Triacylglycerol Biosynthesis TG(16:1(9Z)/18:3(9Z,12Z,15Z)/18:4(6Z,9Z,12Z,15Z)) (SMP0074358); De Novo Triacylglycerol Biosynthesis TG(16:1(9Z)/18:3(9Z,12Z,15Z)/20:0) (SMP0074359); De Novo Triacylglycerol Biosynthesis TG(16:1(9Z)/18:3(9Z,12Z,15Z)/20:1(11Z)) (SMP0074360); De Novo Triacylglycerol Biosynthesis TG(16:1(9Z)/18:3(9Z,12Z,15Z)/20:2(11Z,14Z)) (SMP0074361); De Novo Triacylglycerol Biosynthesis TG(16:1(9Z)/18:3(9Z,12Z,15Z)/20:3(5Z,8Z,11Z)) (SMP0074362); De Novo Triacylglycerol Biosynthesis TG(16:1(9Z)/18:3(9Z,12Z,15Z)/20:3(8Z,11Z,14Z)) (SMP0074363); De Novo Triacylglycerol Biosynthesis TG(16:1(9Z)/18:3(9Z,12Z,15Z)/20:4(5Z,8Z,11Z,14Z)) (SMP0074364); De Novo Triacylglycerol Biosynthesis TG(16:1(9Z)/18:3(9Z,12Z,15Z)/20:4(8Z,11Z,14Z,17Z)) (SMP0074365); De Novo Triacylglycerol Biosynthesis TG(16:1(9Z)/18:3(9Z,12Z,15Z)/20:5(5Z,8Z,11Z,14Z,17Z)) (SMP0074366); De Novo Triacylglycerol Biosynthesis TG(16:1(9Z)/18:3(9Z,12Z,15Z)/22:0) (SMP0074367); De Novo Triacylglycerol Biosynthesis TG(16:1(9Z)/18:3(9Z,12Z,15Z)/22:1(13Z)) (SMP0074368); De Novo Triacylglycerol Biosynthesis TG(16:1(9Z)/18:3(9Z,12Z,15Z)/22:2(13Z,16Z)) (SMP0074369); De Novo Triacylglycerol Biosynthesis TG(16:1(9Z)/18:3(9Z,12Z,15Z)/22:4(7Z,10Z,13Z,16Z)) (SMP0074370); De Novo Triacylglycerol Biosynthesis TG(16:1(9Z)/18:3(9Z,12Z,15Z)/22:5(4Z,7Z,10Z,13Z,16Z)) (SMP0074371); De Novo Triacylglycerol Biosynthesis TG(16:1(9Z)/18:3(9Z,12Z,15Z)/22:5(7Z,10Z,13Z,16Z,19Z)) (SMP0074372); De Novo Triacylglycerol Biosynthesis TG(16:1(9Z)/18:3(9Z,12Z,15Z)/22:6(4Z,7Z,10Z,13Z,16Z,19Z)) (SMP0074373); De Novo Triacylglycerol Biosynthesis TG(16:1(9Z)/18:3(9Z,12Z,15Z)/24:0) (SMP0074374); De Novo Triacylglycerol Biosynthesis TG(16:1(9Z)/18:3(9Z,12Z,15Z)/24:1(15Z)) (SMP0074375); De Novo Triacylglycerol Biosynthesis TG(16:1(9Z)/18:4(6Z,9Z,12Z,15Z)/18:4(6Z,9Z,12Z,15Z)) (SMP0074376); De Novo Triacylglycerol Biosynthesis TG(16:1(9Z)/18:4(6Z,9Z,12Z,15Z)/20:0) (SMP0074377); De Novo Triacylglycerol Biosynthesis TG(16:1(9Z)/18:4(6Z,9Z,12Z,15Z)/20:1(11Z)) (SMP0074378); De Novo Triacylglycerol Biosynthesis TG(16:1(9Z)/18:4(6Z,9Z,12Z,15Z)/20:2(11Z,14Z)) (SMP0074379); De Novo Triacylglycerol Biosynthesis TG(16:1(9Z)/18:4(6Z,9Z,12Z,15Z)/20:3(5Z,8Z,11Z)) (SMP0074380); De Novo Triacylglycerol Biosynthesis TG(16:1(9Z)/18:4(6Z,9Z,12Z,15Z)/20:3(8Z,11Z,14Z)) (SMP0074381); De Novo Triacylglycerol Biosynthesis TG(16:1(9Z)/18:4(6Z,9Z,12Z,15Z)/20:4(5Z,8Z,11Z,14Z)) (SMP0074382); De Novo Triacylglycerol Biosynthesis TG(16:1(9Z)/18:4(6Z,9Z,12Z,15Z)/20:4(8Z,11Z,14Z,17Z)) (SMP0074383); De Novo Triacylglycerol Biosynthesis TG(16:1(9Z)/18:4(6Z,9Z,12Z,15Z)/20:5(5Z,8Z,11Z,14Z,17Z)) (SMP0074384); De Novo Triacylglycerol Biosynthesis TG(16:1(9Z)/18:4(6Z,9Z,12Z,15Z)/22:0) (SMP0074385); De Novo Triacylglycerol Biosynthesis TG(16:1(9Z)/18:4(6Z,9Z,12Z,15Z)/22:1(13Z)) (SMP0074386); De Novo Triacylglycerol Biosynthesis TG(16:1(9Z)/18:4(6Z,9Z,12Z,15Z)/22:2(13Z,16Z)) (SMP0074387); De Novo Triacylglycerol Biosynthesis TG(16:1(9Z)/18:4(6Z,9Z,12Z,15Z)/22:4(7Z,10Z,13Z,16Z)) (SMP0074388); De Novo Triacylglycerol Biosynthesis TG(16:1(9Z)/18:4(6Z,9Z,12Z,15Z)/22:5(4Z,7Z,10Z,13Z,16Z)) (SMP0074389); De Novo Triacylglycerol Biosynthesis TG(16:1(9Z)/18:4(6Z,9Z,12Z,15Z)/22:5(7Z,10Z,13Z,16Z,19Z)) (SMP0074390); De Novo Triacylglycerol Biosynthesis TG(16:1(9Z)/18:4(6Z,9Z,12Z,15Z)/22:6(4Z,7Z,10Z,13Z,16Z,19Z)) (SMP0074391); De Novo Triacylglycerol Biosynthesis TG(16:1(9Z)/18:4(6Z,9Z,12Z,15Z)/24:0) (SMP0074392); De Novo Triacylglycerol Biosynthesis TG(16:1(9Z)/18:4(6Z,9Z,12Z,15Z)/24:1(15Z)) (SMP0074393); De Novo Triacylglycerol Biosynthesis TG(16:1(9Z)/20:0/20:0) (SMP0074394); De Novo Triacylglycerol Biosynthesis TG(16:1(9Z)/20:0/20:1(11Z)) (SMP0074395); De Novo Triacylglycerol Biosynthesis TG(16:1(9Z)/20:0/20:2(11Z,14Z)) (SMP0074396); De Novo Triacylglycerol Biosynthesis TG(16:1(9Z)/20:0/20:3(5Z,8Z,11Z)) (SMP0074397); De Novo Triacylglycerol Biosynthesis TG(16:1(9Z)/20:0/20:3(8Z,11Z,14Z)) (SMP0074398); De Novo Triacylglycerol Biosynthesis TG(16:1(9Z)/20:0/20:4(5Z,8Z,11Z,14Z)) (SMP0074399); De Novo Triacylglycerol Biosynthesis TG(16:1(9Z)/20:0/20:4(8Z,11Z,14Z,17Z)) (SMP0074400); De Novo Triacylglycerol Biosynthesis TG(16:1(9Z)/20:0/20:5(5Z,8Z,11Z,14Z,17Z)) (SMP0074401); De Novo Triacylglycerol Biosynthesis TG(16:1(9Z)/20:0/22:0) (SMP0074402); De Novo Triacylglycerol Biosynthesis TG(16:1(9Z)/20:0/22:1(13Z)) (SMP0074403); De Novo Triacylglycerol Biosynthesis TG(16:1(9Z)/20:0/22:2(13Z,16Z)) (SMP0074404); De Novo Triacylglycerol Biosynthesis TG(16:1(9Z)/20:0/22:4(7Z,10Z,13Z,16Z)) (SMP0074405); De Novo Triacylglycerol Biosynthesis TG(16:1(9Z)/20:0/22:5(4Z,7Z,10Z,13Z,16Z)) (SMP0074406); De Novo Triacylglycerol Biosynthesis TG(16:1(9Z)/20:0/22:5(7Z,10Z,13Z,16Z,19Z)) (SMP0074407); De Novo Triacylglycerol Biosynthesis TG(16:1(9Z)/20:0/22:6(4Z,7Z,10Z,13Z,16Z,19Z)) (SMP0074408); De Novo Triacylglycerol Biosynthesis TG(16:1(9Z)/20:0/24:0) (SMP0074409); De Novo Triacylglycerol Biosynthesis TG(16:1(9Z)/20:0/24:1(15Z)) (SMP0074410); De Novo Triacylglycerol Biosynthesis TG(16:1(9Z)/20:1(11Z)/20:1(11Z)) (SMP0074411); De Novo Triacylglycerol Biosynthesis TG(16:1(9Z)/20:1(11Z)/20:2(11Z,14Z)) (SMP0074412); De Novo Triacylglycerol Biosynthesis TG(16:1(9Z)/20:1(11Z)/20:3(5Z,8Z,11Z)) (SMP0074413); De Novo Triacylglycerol Biosynthesis TG(16:1(9Z)/20:1(11Z)/20:3(8Z,11Z,14Z)) (SMP0074414); De Novo Triacylglycerol Biosynthesis TG(16:1(9Z)/20:1(11Z)/20:4(5Z,8Z,11Z,14Z)) (SMP0074415); De Novo Triacylglycerol Biosynthesis TG(16:1(9Z)/20:1(11Z)/20:4(8Z,11Z,14Z,17Z)) (SMP0074416); De Novo Triacylglycerol Biosynthesis TG(16:1(9Z)/20:1(11Z)/20:5(5Z,8Z,11Z,14Z,17Z)) (SMP0074417); De Novo Triacylglycerol Biosynthesis TG(16:1(9Z)/20:1(11Z)/22:0) (SMP0074418); De Novo Triacylglycerol Biosynthesis TG(16:1(9Z)/20:1(11Z)/22:1(13Z)) (SMP0074419); De Novo Triacylglycerol Biosynthesis TG(16:1(9Z)/20:1(11Z)/22:2(13Z,16Z)) (SMP0074420); De Novo Triacylglycerol Biosynthesis TG(16:1(9Z)/20:1(11Z)/22:4(7Z,10Z,13Z,16Z)) (SMP0074421); De Novo Triacylglycerol Biosynthesis TG(16:1(9Z)/20:1(11Z)/22:5(4Z,7Z,10Z,13Z,16Z)) (SMP0074422); De Novo Triacylglycerol Biosynthesis TG(16:1(9Z)/20:1(11Z)/22:5(7Z,10Z,13Z,16Z,19Z)) (SMP0074423); De Novo Triacylglycerol Biosynthesis TG(16:1(9Z)/20:1(11Z)/22:6(4Z,7Z,10Z,13Z,16Z,19Z)) (SMP0074424); De Novo Triacylglycerol Biosynthesis TG(16:1(9Z)/20:1(11Z)/24:0) (SMP0074425); De Novo Triacylglycerol Biosynthesis TG(16:1(9Z)/20:1(11Z)/24:1(15Z)) (SMP0074426); De Novo Triacylglycerol Biosynthesis TG(16:1(9Z)/20:2(11Z,14Z)/20:2(11Z,14Z)) (SMP0074427); De Novo Triacylglycerol Biosynthesis TG(16:1(9Z)/20:2(11Z,14Z)/20:3(5Z,8Z,11Z)) (SMP0074428); De Novo Triacylglycerol Biosynthesis TG(16:1(9Z)/20:2(11Z,14Z)/20:3(8Z,11Z,14Z)) (SMP0074429); De Novo Triacylglycerol Biosynthesis TG(16:1(9Z)/20:2(11Z,14Z)/20:4(5Z,8Z,11Z,14Z)) (SMP0074430); De Novo Triacylglycerol Biosynthesis TG(16:1(9Z)/20:2(11Z,14Z)/20:4(8Z,11Z,14Z,17Z)) (SMP0074431); De Novo Triacylglycerol Biosynthesis TG(16:1(9Z)/20:2(11Z,14Z)/20:5(5Z,8Z,11Z,14Z,17Z)) (SMP0074432); De Novo Triacylglycerol Biosynthesis TG(16:1(9Z)/20:2(11Z,14Z)/22:0) (SMP0074433); De Novo Triacylglycerol Biosynthesis TG(16:1(9Z)/20:2(11Z,14Z)/22:1(13Z)) (SMP0074434); De Novo Triacylglycerol Biosynthesis TG(16:1(9Z)/20:2(11Z,14Z)/22:2(13Z,16Z)) (SMP0074435); De Novo Triacylglycerol Biosynthesis TG(16:1(9Z)/20:2(11Z,14Z)/22:4(7Z,10Z,13Z,16Z)) (SMP0074436); De Novo Triacylglycerol Biosynthesis TG(16:1(9Z)/20:2(11Z,14Z)/22:5(4Z,7Z,10Z,13Z,16Z)) (SMP0074437); De Novo Triacylglycerol Biosynthesis TG(16:1(9Z)/20:2(11Z,14Z)/22:5(7Z,10Z,13Z,16Z,19Z)) (SMP0074438); De Novo Triacylglycerol Biosynthesis TG(16:1(9Z)/20:2(11Z,14Z)/22:6(4Z,7Z,10Z,13Z,16Z,19Z)) (SMP0074439); De Novo Triacylglycerol Biosynthesis TG(16:1(9Z)/20:2(11Z,14Z)/24:0) (SMP0074440); De Novo Triacylglycerol Biosynthesis TG(16:1(9Z)/20:2(11Z,14Z)/24:1(15Z)) (SMP0074441); De Novo Triacylglycerol Biosynthesis TG(16:1(9Z)/20:3(5Z,8Z,11Z)/20:3(5Z,8Z,11Z)) (SMP0074442); De Novo Triacylglycerol Biosynthesis TG(16:1(9Z)/20:3(5Z,8Z,11Z)/20:3(8Z,11Z,14Z)) (SMP0074443); De Novo Triacylglycerol Biosynthesis TG(16:1(9Z)/20:3(5Z,8Z,11Z)/20:4(5Z,8Z,11Z,14Z)) (SMP0074444); De Novo Triacylglycerol Biosynthesis TG(16:1(9Z)/20:3(5Z,8Z,11Z)/20:4(8Z,11Z,14Z,17Z)) (SMP0074445); De Novo Triacylglycerol Biosynthesis TG(16:1(9Z)/20:3(5Z,8Z,11Z)/20:5(5Z,8Z,11Z,14Z,17Z)) (SMP0074446); De Novo Triacylglycerol Biosynthesis TG(16:1(9Z)/20:3(5Z,8Z,11Z)/22:0) (SMP0074447); De Novo Triacylglycerol Biosynthesis TG(16:1(9Z)/20:3(5Z,8Z,11Z)/22:1(13Z)) (SMP0074448); De Novo Triacylglycerol Biosynthesis TG(16:1(9Z)/20:3(5Z,8Z,11Z)/22:2(13Z,16Z)) (SMP0074449); De Novo Triacylglycerol Biosynthesis TG(16:1(9Z)/20:3(5Z,8Z,11Z)/22:4(7Z,10Z,13Z,16Z)) (SMP0074450); De Novo Triacylglycerol Biosynthesis TG(16:1(9Z)/20:3(5Z,8Z,11Z)/22:5(4Z,7Z,10Z,13Z,16Z)) (SMP0074451); De Novo Triacylglycerol Biosynthesis TG(16:1(9Z)/20:3(5Z,8Z,11Z)/22:5(7Z,10Z,13Z,16Z,19Z)) (SMP0074452); De Novo Triacylglycerol Biosynthesis TG(16:1(9Z)/20:3(5Z,8Z,11Z)/22:6(4Z,7Z,10Z,13Z,16Z,19Z)) (SMP0074453); De Novo Triacylglycerol Biosynthesis TG(16:1(9Z)/20:3(5Z,8Z,11Z)/24:0) (SMP0074454); De Novo Triacylglycerol Biosynthesis TG(16:1(9Z)/20:3(5Z,8Z,11Z)/24:1(15Z)) (SMP0074455); De Novo Triacylglycerol Biosynthesis TG(16:1(9Z)/20:3(8Z,11Z,14Z)/20:3(8Z,11Z,14Z)) (SMP0074456); De Novo Triacylglycerol Biosynthesis TG(16:1(9Z)/20:3(8Z,11Z,14Z)/20:4(5Z,8Z,11Z,14Z)) (SMP0074457); De Novo Triacylglycerol Biosynthesis TG(16:1(9Z)/20:3(8Z,11Z,14Z)/20:4(8Z,11Z,14Z,17Z)) (SMP0074458); De Novo Triacylglycerol Biosynthesis TG(16:1(9Z)/20:3(8Z,11Z,14Z)/20:5(5Z,8Z,11Z,14Z,17Z)) (SMP0074459); De Novo Triacylglycerol Biosynthesis TG(16:1(9Z)/20:3(8Z,11Z,14Z)/22:0) (SMP0074460); De Novo Triacylglycerol Biosynthesis TG(16:1(9Z)/20:3(8Z,11Z,14Z)/22:1(13Z)) (SMP0074461); De Novo Triacylglycerol Biosynthesis TG(16:1(9Z)/20:3(8Z,11Z,14Z)/22:2(13Z,16Z)) (SMP0074462); De Novo Triacylglycerol Biosynthesis TG(16:1(9Z)/20:3(8Z,11Z,14Z)/22:4(7Z,10Z,13Z,16Z)) (SMP0074463); De Novo Triacylglycerol Biosynthesis TG(16:1(9Z)/20:3(8Z,11Z,14Z)/22:5(4Z,7Z,10Z,13Z,16Z)) (SMP0074464); De Novo Triacylglycerol Biosynthesis TG(16:1(9Z)/20:3(8Z,11Z,14Z)/22:5(7Z,10Z,13Z,16Z,19Z)) (SMP0074465); De Novo Triacylglycerol Biosynthesis TG(16:1(9Z)/20:3(8Z,11Z,14Z)/22:6(4Z,7Z,10Z,13Z,16Z,19Z)) (SMP0074466)